MORF3 histone acetyltransferase complex
Organism: Mus musculus
Complex Portal accession: CPX-804
Also called: Kiaa1286:Ing5:Kat6b:Meaf6 complex; Brpf3:Ing5:Kat6b:Cenp-28 complex; Brpf3:Ing5:Kat6b:Eaf6 complex; Brpf3:Ing5:Morf:Meaf6 complex; Brpf3:Ing5:Myst4:Meaf6 complex; Brpf3:Ing5:Moz2:Meaf6 complex; Brpf3:Ing5:Kiaa0383:Meaf6 complex; MORF HAT complex

Regulates chromatin modification and structure via histone acetylation. The MORF3 complex is a histone H4-specific acetyltransferase which acetylates free histones H3, H4, H2A and H2B and has been shown to control expression of HOX genes. The complex is a strong co-activator of the RUNX transcription factors, the master regulators of hematopoiesis and is required for the development and maintenance of hematopoietic stem cells.

Properties: The Brpf3 subunit acts as a scaffold protein for this complex. The Ing5 subunit has a PHD-type zinc finger that mediates binding to histone H3 methylated at lysine 4 (H3K4me3), which appears to stimulate the activity of this complex. Histone acetylation by Kat6b increases the affinity of the MORF HAT complex for chromatin through binding of the Brpf3 bromodomain and Kat6b PHD12 to the acetyllysine modifications, thus creating a positive feedback loop, increasing acetylation of chromatin and up-regulating gene expression.

Gene Ontology: regulation of developmental process (GO:0050793); MOZ/MORF histone acetyltransferase complex (GO:0070776); histone acetyltransferase activity (GO:0004402); regulation of transcription, DNA-templated (GO:0006355); nucleus (GO:0005634); regulation of hemopoiesis (GO:1903706)

Components:
- Brpf3 (Bromodomain and PHD finger-containing protein 3, UniProt B2KF05)
- Meaf6 (Chromatin modification-related protein MEAF6, UniProt Q2VPQ9)
- Kat6b (Histone acetyltransferase KAT6B, UniProt Q8BRB7)
- Ing5 (Inhibitor of growth protein 5, UniProt Q9D8Y8)

EC: 2.3.1.48
Evidence: biological system reconstruction evidence based on inference from background scientific knowledge used in manual assertion (ECO:0005547)